HLA-A (major histocompatibility complex, class I, A)
Signalling relations curated in SPIKE. Organism: Homo sapiens.

Upstream: ATM regulates (effect not stated) HLA-A by phosphorylation [Matsuoka 2007, PMID 17525332]
Interacts with: B2M (IP) [PMID 1448153, 16189514]; MICOS13 (IP) [PMID 17353931]; LILRB1 (IP) [PMID 16189514]; SMC2 (IP) [PMID 17353931]; HYOU1 (Y2H) [PMID 17145710, 17353931]; EFHD1 (Y2H) [PMID 17145710, 17353931]; TRA (IP) [PMID 16189514]; ATP2A3 (Y2H) [PMID 17145710]; PDIA3 (IP) [PMID 16189514, 17467700]; HLA-G (Y2H) [PMID 17145710]; HLA-A (IP) [PMID 17353931]; HLA-A (IP) [PMID 17353931]; HLA-B (Y2H) [PMID 17145710, 17353931]; HLA-C (Y2H) [PMID 17145710]; SSR4 (Y2H) [PMID 17145710, 17353931]; MAGEA4 (IP) [PMID 16189514]; UGGT1 (Y2H) [PMID 17145710, 17353931]; UGT1A1 (IP) [PMID 17353931]; UGGT2 (Y2H) [PMID 17145710, 17353931]